Relations of Homo sapiens SPACA3 in Comparative Toxicogenomics Database, through Pathway Commons

SPACA3 is affected by benzo[a]pyrene [PMID 27901495].